protein SMG6
KEGG ortholog K11124
Symbol: SMG6, EST1A
EC: 3.1.-.-

Pathways:
- mRNA surveillance pathway (map03015)

Functional classification:
- KEGG Orthology (KO) > Brite Hierarchies > Protein families: genetic information processing > Messenger RNA biogenesis
- KEGG Orthology (KO) > Brite Hierarchies > Protein families: genetic information processing > DNA replication proteins
- Messenger RNA biogenesis > Eukaryotic type > mRNA surveillance and transport factors > Surveillance factors > Other surveillance factors
- Messenger RNA biogenesis > Eukaryotic type > mRNA surveillance and transport factors > mRNA cycle factors > Common to processing body (P body) and stress granule
- DNA replication proteins > Eukaryotic type > DNA Replication Termination Factors > Telomerase complex (animals)

Genes in model organisms:
- Homo sapiens (human): SMG6
- Mus musculus (house mouse): Smg6
- Drosophila melanogaster (fruit fly): Smg6
- Caenorhabditis elegans (nematode): smg-6
- Rattus norvegicus (rat): Smg6
- Danio rerio (zebrafish): smg6

References:
- Glavan F et al. Structures of the PIN domains of SMG6 and SMG5 reveal a nuclease within the mRNA surveillance complex. EMBO J 25:5117-25 (2006) doi:10.1038/sj.emboj.7601377
